Pathway: GMP biosynthesis
Organism: Bordetella bronchiseptica (strain ATCC BAA-588 / NCTC 13252 / RB50) (Alcaligenes bronchisepticus)

Class: Purine metabolism

Sub-pathway: GMP from XMP (L-Gln route)
Step 1 of 1: GMP synthase [glutamine-hydrolyzing], gene guaA (BB2327), UniProt Q7WK13, EC 6.3.5.2
  XMP + L-glutamine + ATP + H2O = GMP + L-glutamate + AMP + diphosphate + 2 H(+) [RHEA:11680]
  Evidence for the pathway: by sequence model
